Organism: Pseudomonas aeruginosa PAO1
Location: Outer Membrane
General function: transport
Specific function: transporter activity

Gene Ontology
Function: transporter activity
Process: transport

Protein: probable outer membrane protein precursor (PA4592); also called opmF